Organism: Homo sapiens

Ligands in cell-cell communication lists:
GLS+SLC17A6: listed by OmniPath ligrecextra; PMID 31776169, 32594024, 24155668
GLS+SLC17A7: listed by OmniPath ligrecextra; PMID 31776169, 32594024, 24155668
GLS+SLC17A8: listed by OmniPath ligrecextra; PMID 31776169, 32594024, 24155668
GLS+SLC1A1: listed by OmniPath ligrecextra; PMID 31776169, 32594024, 24155668
GLS+SLC1A2: listed by OmniPath ligrecextra; PMID 31776169, 32594024, 24155668
GLS+SLC1A3: listed by OmniPath ligrecextra; PMID 31776169, 32594024, 24155668
GLS+SLC1A6: listed by OmniPath ligrecextra; PMID 31776169, 32594024, 24155668
GLS+SLC1A7: listed by OmniPath ligrecextra; PMID 31776169, 32594024, 24155668
GLS2+SLC17A6: listed by OmniPath ligrecextra; PMID 31776169, 32594024, 24155668
GLS2+SLC17A7: listed by OmniPath ligrecextra; PMID 31776169, 32594024, 24155668
GLS2+SLC17A8: listed by OmniPath ligrecextra; PMID 31776169, 32594024, 24155668
GLS2+SLC1A1: listed by OmniPath ligrecextra; PMID 31776169, 32594024, 24155668
GLS2+SLC1A2: listed by OmniPath ligrecextra; PMID 31776169, 32594024, 24155668
GLS2+SLC1A3: listed by OmniPath ligrecextra; PMID 31776169, 32594024, 24155668
GLS2+SLC1A6: listed by OmniPath ligrecextra; PMID 31776169, 32594024, 24155668
GLS2+SLC1A7: listed by OmniPath ligrecextra; PMID 31776169, 32594024, 24155668
Glutamate (made or released through SLC17A6+GLS): listed by CellPhoneDB v5; Signaling by Glutamate; ligand-receptor
Glutamate (made or released through SLC17A6+GLS2): listed by CellPhoneDB v5; Signaling by Glutamate; ligand-receptor
Glutamate (made or released through SLC17A7+GLS): listed by CellPhoneDB v5; Signaling by Glutamate; ligand-receptor
Glutamate (made or released through SLC17A7+GLS2): listed by CellPhoneDB v5; Signaling by Glutamate; ligand-receptor
Glutamate (made or released through SLC17A8+GLS): listed by CellPhoneDB v5; Signaling by Glutamate; ligand-receptor
Glutamate (made or released through SLC17A8+GLS2): listed by CellPhoneDB v5; Signaling by Glutamate; ligand-receptor
Glutamate (made or released through SLC1A1+GLS): listed by CellPhoneDB v5; Signaling by Glutamate; ligand-receptor
Glutamate (made or released through SLC1A1+GLS2): listed by CellPhoneDB v5; Signaling by Glutamate; ligand-receptor
Glutamate (made or released through SLC1A2+GLS): listed by CellPhoneDB v5; Signaling by Glutamate; ligand-receptor
Glutamate (made or released through SLC1A2+GLS2): listed by CellPhoneDB v5; Signaling by Glutamate; ligand-receptor
Glutamate (made or released through SLC1A3+GLS): listed by CellPhoneDB v5; Signaling by Glutamate; ligand-receptor
Glutamate (made or released through SLC1A3+GLS2): listed by CellPhoneDB v5; Signaling by Glutamate; ligand-receptor
Glutamate (made or released through SLC1A6+GLS): listed by CellPhoneDB v5; Signaling by Glutamate; ligand-receptor
Glutamate (made or released through SLC1A6+GLS2): listed by CellPhoneDB v5; Signaling by Glutamate; ligand-receptor
Glutamate (made or released through SLC1A7+GLS): listed by CellPhoneDB v5; Signaling by Glutamate; ligand-receptor
Glutamate (made or released through SLC1A7+GLS2): listed by CellPhoneDB v5; Signaling by Glutamate; ligand-receptor
SLC17A6+GLS: listed by CellChatDB v2; Glutamate signalling; non-protein signaling; PMID 24155668, 31776169, 32594024
SLC17A6+GLS2: listed by CellChatDB v2; Glutamate signalling; non-protein signaling; PMID 24155668, 31776169, 32594024
SLC17A7+GLS: listed by CellChatDB v2; Glutamate signalling; non-protein signaling; PMID 24155668, 31776169, 32594024
SLC17A7+GLS2: listed by CellChatDB v2; Glutamate signalling; non-protein signaling; PMID 24155668, 31776169, 32594024
SLC17A8+GLS: listed by CellChatDB v2; Glutamate signalling; non-protein signaling; PMID 24155668, 31776169, 32594024
SLC17A8+GLS2: listed by CellChatDB v2; Glutamate signalling; non-protein signaling; PMID 24155668, 31776169, 32594024
SLC1A1+GLS: listed by CellChatDB v2; Glutamate signalling; non-protein signaling; PMID 24155668, 31776169, 32594024
SLC1A1+GLS2: listed by CellChatDB v2; Glutamate signalling; non-protein signaling; PMID 24155668, 31776169, 32594024
SLC1A2+GLS: listed by CellChatDB v2; Glutamate signalling; non-protein signaling; PMID 24155668, 31776169, 32594024
SLC1A2+GLS2: listed by CellChatDB v2; Glutamate signalling; non-protein signaling; PMID 24155668, 31776169, 32594024
SLC1A3+GLS: listed by CellChatDB v2; Glutamate signalling; non-protein signaling; PMID 24155668, 31776169, 32594024
SLC1A3+GLS2: listed by CellChatDB v2; Glutamate signalling; non-protein signaling; PMID 24155668, 31776169, 32594024
SLC1A6+GLS: listed by CellChatDB v2; Glutamate signalling; non-protein signaling; PMID 24155668, 31776169, 32594024
SLC1A6+GLS2: listed by CellChatDB v2; Glutamate signalling; non-protein signaling; PMID 24155668, 31776169, 32594024
SLC1A7+GLS: listed by CellChatDB v2; Glutamate signalling; non-protein signaling; PMID 24155668, 31776169, 32594024
SLC1A7+GLS2: listed by CellChatDB v2; Glutamate signalling; non-protein signaling; PMID 24155668, 31776169, 32594024

Receptor: GRIK3+GRIK4